Primary and secondary biogenesis of piRNAs in model Drosophila melanogaster germline cells
Breast Cancer and the Other Non-Coding RNAs. Dana Dvorská, et al. Int J Mol Sci. 2021 Mar;22(6):3280. PMC8005115, F3

Primary and secondary biogenesis of piRNAs in model Drosophila melanogaster germline cells. The piRNA precursors can be transcribed from uni-strand and dual-strand piRNA clusters by polymerase II. Majority of these precursors are antisense (5′-3′) relative to transposon transcripts. Export from nucleus to processing sites is mediated by UAP-56 activity. The piRNA precursors are resolved by Armitage (armi) RNA helicase after export, and this leads to their unwinding. The 5′end processing is then mediated by the Zucchini mitochondria-associated nuclease (ZUC). ZUC action transforms the piRNA precursors into pre-piRNAs which are subsequently loaded into Piwi or AUB protein complexes. Here, fragments with Uracil bias at the 5′end are primarily selected. The overhanging 3′end is trimmed with 3′ to 5′ Nibbler exonuclease (Nib), Hen1 then methylates the 3′end and the piRNAs are then mature. piRNAs loaded into the Piwi protein are then involved in transcriptional gene silencing (TGS) in the nucleus. In contrast, the Aub–piRNA complex triggers the ping-pong amplification pathway by recognising and cleaving transposon mRNA. The product of this cleavage is converted into new sense oriented piRNA (secondary piRNA) which has a 10A bias, and this is subsequently loaded into the Ago3 protein complex and trimmed and methylated. The Ago3-piRNa complex similarly recognises and cleaves the anti-sense cluster transcript, and the product of this cleavage re-initiates the cycle. This provides one-cycle transposon sequence cleavage and simultaneous amplification of the piRNA sequence. The ping-pong amplification is therefore a mechanism of post-transcriptional gene silencing (PTSG).

Text mining of the figure suggests these Drosophila melanogaster genes: aub, zuc, armi, piwi, Nbr
